dTDP-D-mycaminose (cpd08730) in ModelSEED biochemistry

formula C18H30N3O14P2, charge -1, mass 574.0; SMILES Cc1cn([C@H]2C[C@H](O)[C@@H](COP(=O)([O-])OP(=O)([O-])O[C@H]3O[C@H](C)[C@@H](O)[C@H]([NH+](C)C)[C@H]3O)O2)c(=O)[nH]c1=O; InChIKey IJJNPDQFXCRKOA-WHRNYZGVSA-M

Synonyms: dTDP-3-dimethylamino-3,6-dideoxy-alpha-D-glucopyranose; dTDP-3-dimethylamino-3,6-dideoxy-alpha-D-glucopyranose anion; dTDP-3-dimethylamino-3,6-dideoxy-alpha-D-glucopyranose(1-); dTDP-3-dimethylamino-3,6-dideoxy-alpha-D-glucose anion; dTDP-3-dimethylamino-3,6-dideoxy-alpha-D-glucose(1-); dTDP-alpha-D-mycaminose; dTDP-alpha-D-mycaminose anion; thymidine 5'-{3-[3,6-dideoxy-3-(dimethylazaniumyl)-alpha-D-glucopyranosyl] diphosphate}

KEGG C11933; MetaCyc CPD-13782; ChEBI 63268

Formed in:
- 2 S-Adenosyl-L-methionine + dTDP-3-amino-3,6-dideoxy-D-glucose <=> 2 S-Adenosyl-homocysteine + 2 H+ + dTDP-D-mycaminose (rxn04301, EC 2.1.1.235)
- 2 S-Adenosyl-L-methionine + dTDP-3-amino-3,6-dideoxy-alpha-D-glucopyranose <=> 2 S-Adenosyl-homocysteine + 2 H+ + dTDP-D-mycaminose (rxn23170, EC 2.1.1.235)
Consumed in:
- dTDP-D-mycaminose + Tylactone <=> H+ + dTDP + 5-O-beta-D-Mycaminosyltylactone (rxn04311, EC 2.4.1.316)